Estrogen-induced resistance and signaling of its receptors
Non-Genomic Actions of Estrogens on the DNA Repair Pathways Are Associated With Chemotherapy Resistance in Breast Cancer. Javier E. Jiménez-Salazar, et al. Front Oncol. 2021;11:631007. PMC8044931, F3

Mechanisms of estrogen-induced resistance and signaling of its receptors. (A) Control of the cell cycle. ER functions as a transcription factor to regulate p53 expression, in addition ER can physically interact with p53 to inhibit p53 function. Moreover, it signals through the c-Src kinase and switches on the PI3K and Ras/MAPK pathways to promote activation of Cyclin D and release the p27 repressor from the nucleus to promote cell cycle progression. (B) Inhibition of apoptosis ER functions as a transcription factor to induce the expression of the anti-apoptotic protein Bcl2 and functions as a transcriptional co-repressor of Bad to inhibit its synthesis. Furthermore, mERα associates with c-Src, to activate the PI3k/Akt pathway, Akt phosphorylates Bad to preclude the formation of Bad/Bad homodimer and block the release of cytochrome C and thus the process of apoptosis. (C) Cellular plasticity promotes TEM. E2 diffuses through the plasma membrane binds to mER, induces phosphorylation of c-Src, its associated with ZO1, and forms the p-Src/ZO-1 complex, that favors the dissociation of the Tight Junctions and promotes that ZO1 and ZONAB are translocated to the nucleus, inducing the transcription of HER-2, which triggers EMT and migration of tumor cells.
